The Thuricin (Thuricin) Family (TC 1.C.94)
==========================================

Transporter Classification Database family. Class 1: Channels/Pores; subclass 1.C: Pore-Forming Toxins (Proteins and Peptides).

Thuricin S, is a class IId bacteriocin produced by Bacillus thuringiensis subsp. entomocidus HD198. According to cell viability tests, thuricin S exerts a bactericidal effect on sensitive Bacillus thuringiensis subsp. darmastadiensis 10T cells. The use of the fluorescent probe 3,3'-dipropylthiadicarbocyanine iodide as an indicator showed that thuricin S interacts with the cytoplasmic membrane to dissipate the transmembrane potential. Thuricin S acts as a pore-forming bacteriocin, since it allows the nonpermeable stain propidium iodide to enter the cells. The loss of membrane integrity and the morphological changes in sensitive cells have been visualized by scanning electron microscopy (Chehimi et al., 2010).

The sactibiotic subclass of bacteriocins contain characteristic cysteine sulphur to α-carbon linkages mediated through post-translational modifications. They include subtilosin (TC# 1.C.84), thuricin CD, thuricin H, and propionicin F (TC# 1.C.94). Thuricin CD is a narrow spectrum anit-Clostridium difficile sactibiotic. Others target Listeria monocytogenes, Gardnerella vaginalis and other pathogens (Mathur et al. 2015).

The reactions catalyzed by thuricins are:

small molecules (in) ⇌ small molecules (out)